Ortholog: type 1 fimbrial protein
KEGG ortholog K07352
Symbol: sfmA

## Functional classification
KEGG Orthology (KO) > Brite Hierarchies > Protein families: signaling and cellular processes > Bacterial motility proteins
Bacterial motility proteins > Pilus system > Fimbrial proteins

## Genes in model organisms
Escherichia coli K-12 MG1655: sfmA

## Cross-references
COG: COG3539

## References
Korea CG et al. Escherichia coli K-12 possesses multiple cryptic but functional chaperone-usher fimbriae with distinct surface specificities. Environ Microbiol 12:1957-77 (2010) PMID:20345943
